Neuron projection morphogenesis enabled by nup50 Drer
Organism: Danio rerio
Type: Gene Ontology causal activity model
Gene products: nup50

Activities:
1. activity of nup50 [mutant phenotype: PMID 36670122]
   is causally upstream of or within neuron projection morphogenesis [mutant phenotype: PMID 36670122]
2. activity of nup50 [mutant phenotype: PMID 36670122]
   is causally upstream of or within swimming behavior [mutant phenotype: PMID 36670122]
3. activity of nup50 [mutant phenotype: PMID 36670122]
   is causally upstream of or within thigmotaxis [mutant phenotype: PMID 36670122]